Fbxo7 (MGI:MGI:1917004)
GO-CAM causal activity model. Organism: Mus musculus.

Annotated activities:
- Fbxo7 acts causally upstream of or within negative regulation of lymphocyte differentiation [PMID 21652635]
- Fbxo7 acts causally upstream of or within negative regulation of G1/S transition of mitotic cell cycle [PMID 21652635]
- Fbxo7 acts causally upstream of or within negative regulation of cyclin-dependent protein serine/threonine kinase activity [PMID 21652635]
- Fbxo7 has protein kinase binding; input Cdk6 [PMID 21652635]